Relations of Homo sapiens leukoaminochrome in Recon X, through Pathway Commons
Pathway Commons derived these pairs by rule from the database's reactions. Any PMIDs belong to those reactions, and may not test the pair.

leukoaminochrome is produced from dopaminechrome (enol form) [PMID 9164836].
leukoaminochrome is used to produce dopaminechrome (enol form) [PMID 9164836].